Khdc1a (MGI:MGI:2676610)
GO-CAM causal activity model. Organism: Mus musculus.

Annotated activities:
- Khdc1a has identical protein binding [direct assay: PMID 20668163]
- Khdc1a has poly(U) RNA binding [direct assay: PMID 20668163]
- Khdc1a has protein binding; input Cpeb1 [physical interaction: PMID 20668163]
Other statements:
- Khdc1a (located in cytoplasm) [direct assay: PMID 20668163]